palmatine
Rattus norvegicus, Comparative Toxicogenomics Database, MeSH C005413

Palmatine results in increased expression of mRNA:
- Abcb1a, Abcb1b (PMID 20410605)

Interactions in context:
- ABCB1A protein results in increased export of palmatine (PMID 20410605)
- palmatine inhibits the reaction [ABCB1A protein results in increased export of Fluorescent Dyes] (PMID 20410605)
- palmatine inhibits the reaction [Dextran Sulfate results in increased expression of and results in increased phosphorylation of AKT1 protein] (PMID 36806191)
- palmatine inhibits the reaction [Dextran Sulfate results in increased expression of CXCL8 protein] (PMID 36806191)
- palmatine inhibits the reaction [Dextran Sulfate results in increased expression of IL1B protein] (PMID 36806191)
- palmatine inhibits the reaction [Dextran Sulfate results in increased expression of IL6 protein] (PMID 36806191)
- palmatine inhibits the reaction [Dextran Sulfate results in increased phosphorylation of MAPK1 protein] (PMID 36806191)
- palmatine inhibits the reaction [Dextran Sulfate results in increased phosphorylation of MAPK3 protein] (PMID 36806191)
- palmatine inhibits the reaction [Dextran Sulfate results in increased phosphorylation of NFKBIA protein] (PMID 36806191)
- palmatine inhibits the reaction [Dextran Sulfate results in increased expression of and results in increased phosphorylation of RELA protein] (PMID 36806191)
- palmatine inhibits the reaction [Dextran Sulfate results in increased expression of TNF protein] (PMID 36806191)

Effects on cell and tissue processes:
- palmatine inhibits the reaction [Dextran Sulfate results in increased leukocyte migration involved in inflammatory response], in Colon (PMID 36806191)
